Baalc (MGI:MGI:1928704)
GO-CAM causal activity model. Organism: Mus musculus.

Annotated activities:
- Baalc has no recorded molecular function [GO_REF:0000015]
- Baalc has no recorded biological process [GO_REF:0000015]
Other statements:
- Baalc (located in cytoplasm (part of cardiac muscle cell)) [PMID 15749074]
- Baalc (located in cytoplasm (part of cell of skeletal muscle)) [PMID 15749074]
- Baalc (located in cytoplasm (part of smooth muscle cell)) [PMID 15749074]
- Baalc (located in cytoplasm) [PMID 11707601]